A KEGG ortholog group

[Reactions catalysed]
  Acetyl-CoA + dTDP-3-amino-3,6-dideoxy-alpha-D-galactopyranose <=> CoA + dTDP-3-acetamido-3,6-dideoxy-alpha-D-galactopyranose (R09873)

[Pathways]
  Polyketide sugar unit biosynthesis (map00523)
  O-Antigen nucleotide sugar biosynthesis (map00541)
  Metabolic pathways (map01100)
  Biosynthesis of secondary metabolites (map01110)
  Biosynthesis of nucleotide sugars (map01250)

[Modules]
  dTDP-D-Fuc3NAc biosynthesis, Glc-1P => dTDP-D-Fuc3NAc (M01023)

[Functional classification]
  Enzymes > 2. Transferases > 2.3  Acyltransferases > 2.3.1  Transferring groups other than aminoacyl groups > 2.3.1.197  this ortholog

This ortholog is dTDP-3-amino-3,6-dideoxy-alpha-D-galactopyranose 3-N-acetyltransferase.
KEGG ortholog K20681
Symbol: fdtC
EC: 2.3.1.197

[Cross-references]
  COG: COG1207

[References]
  Pfoestl A et al. Biosynthesis of dTDP-3-acetamido-3,6-dideoxy-alpha-D-galactose in Aneurinibacillus thermoaerophilus L420-91T. J Biol Chem 278:26410-7 (2003) doi:10.1074/jbc.M300858200
